# Mabuprofen (INN)
KEGG drug D08153
Also called: Aldospray analgesico (TN)

Properties
* Formula: C15H23NO2
* Exact mass: 249.1729
* Mol weight: 249.35

Efficacy
* Analgesic, Anti-inflammatory

Class
* Anti-inflammatory
* DG01504  Nonsteroidal anti-inflammatory drug (NSAID)
* DG01908  Anti-inflammatory drug, propionic acid derivative

Classification
* Drug groups > Anti-inflammatory > DG01504  Nonsteroidal anti-inflammatory drug (NSAID) > DG01908  Anti-inflammatory drug, propionic acid derivative

Cross-references
* CAS: 82821-47-4
* PubChem: 96024843
* LigandBox: D08153
* NIKKAJI: J321.960G
